Curated chemical-gene interactions, Comparative Toxicogenomics Database
Organism: Danio rerio

Effects on cell and tissue processes:
- the compound affects embryonic liver development, in Embryo, Nonmammalian, Liver (PMID 26884397)

Compound: iodopravadoline (MeSH C094023)
